Category: Brachycephaly
Organism: Homo sapiens
Source: DisGeNet, disease

Members (17):
- ALX4, BBS9, BMP2, EFNB1, ERF, EZH2, FGFR1, FGFR2, FGFR3, FREM1, IFT122, NELL1, SMAD6, TCF12, TWIST1, WDR35, ZIC1